# HTCS_Fru - Bacteroidaceae

Organism: Bacteroidaceae
Source: RegPrecise 3
Regulator type: Transcription factor
Genomes: Bacteroides thetaiotaomicron VPI-5482 (9 genes); Bacteroides fragilis NCTC 9343 (5 genes); Bacteroides ovatus ATCC 8483 (4 genes); Bacteroides uniformis ATCC 8492 (7 genes); Bacteroides vulgatus ATCC 8482 (5 genes); Bacteroides stercoris ATCC 43183 (8 genes); Bacteroides dorei DSM 17855 (5 genes); Bacteroides plebeius DSM 17135 (9 genes); Bacteroides cellulosilyticus DSM 14838 (7 genes); Bacteroides coprophilus DSM 18228 (4 genes)
Most common sites: GTAACATTT-(12)-GAAACAAAA, GAAACAAAA-(12)-GTAACAAAT, GTATCAAAA-(12)-GAAACAAAG, GTAACATCT-(12)-GAAACAAAA, GCAACATAT-(12)-GAAACATTT, GTAACGTTT-(12)-GAATCATTT

Regulated gene orthologs, most conserved first:
- fruP (Predicted fructose transporter): 9 of 10 genomes (BT1758, BF3176, BACUNI_01160, BVU_1664, BACSTE_03469, BACDOR_00292, BACPLE_03872, BACCELL_05504, BACCOPRO_02543)
- fruK (Fructokinase (EC 2.7.1.4)): 9 of 10 genomes (BT1757, BF3175, BACUNI_01162, BVU_1665, BACSTE_03468, BACDOR_00293, BACPLE_03873, BACCELL_05503, BACCOPRO_02542)
- scrL (Sucrose-6-phosphate hydrolase (EC 3.2.1.26)): 7 of 10 genomes (BT1765, BF3177, BACOVA_04507, BVU_1663, BACDOR_00291, BACPLE_03870, BACCOPRO_02544)
- scrB (Levanase (2,6-beta-D-fructofuranosidase) (EC 3.2.1.65)): 6 of 10 genomes (BT1759, BACOVA_04501, BACUNI_01159, BACSTE_03470, BACPLE_03868, BACCELL_05508)
- susC_Fru-1 (TonB-dependent outer membrane transporter for fructan oligosaccharides): 6 of 10 genomes (BT1763, BACOVA_04505, BACUNI_01153, BACSTE_03472, BACPLE_03866, BACCELL_05510)
- susD_Fru-1 (Outer membrane polysaccharide binding protein for fructan oligosaccharides): 6 of 10 genomes (BT1762, BACOVA_04504, BACUNI_01154, BACSTE_03473, BACPLE_03867, BACCELL_05511)
- HTCS_Fru (Fructans utilization transcriptional hybrid regulator/sensor kinase, AraC family HTH): 6 of 10 genomes (BF3174, BACUNI_01163, BVU_1666, BACSTE_03467, BACDOR_00294, BACPLE_03874)
- BF3178 (Predicted fructan specific TonB-dependent receptor): 5 of 10 genomes (BF3178, BVU_1662, BACDOR_00290, BACPLE_03869, BACCOPRO_02545)
- scrX (Predicted outer membrane glycosyl hydrolase): 3 of 10 genomes (BT1761, BACSTE_03474, BACCELL_05512)
- scrM (Predicted sucrose-6-phosphate hydrolase): 3 of 10 genomes (BT1760, BACSTE_03475, BACCELL_05513)
- scrB2 (Levanase (2,6-beta-D-fructofuranosidase) (EC 3.2.1.65)): 1 of 10 genomes (BT3082)
- BACUNI_01161 (Hypothetical protein): 1 of 10 genomes (BACUNI_01161)
- galA (Alpha-galactosidase (EC 3.2.1.22)): 1 of 10 genomes (BACPLE_03871)

Biological process: Fructosides utilization; Fructose utilization
Effector: Fructose
Regulator family: [Other]
